Type: protein
Organism: Homo sapiens

Curated causal relations that act on it:
1. GNAO1 (Guanine nucleotide-binding protein G(o) subunit alpha) up-regulates the activity of [this protein] by binding.
  Evidence (PMID 39580518; Homo sapiens, GSC cell line): These data demonstrate that GNAO1 recruits [this protein] and mediates CREB ubiquitination and degradation to promote GSC differentiation.
2. Ub:E2 (complex: E2 conjugating enzyme, Ubiquitin) up-regulates the activity of [this protein] by ubiquitination.
  Evidence (PMID 34199813; Homo sapiens): The ubiquitination process is mediated sequentially by three classes of enzymes consisting of a Ub-activating enzyme E1, a Ub-conjugating enzyme E2, and a Ub ligase E3. Ub is first activated by E1 in an adenosine 5′-triphosphate (ATP)-dependent manner t
3. GNAO1 (Guanine nucleotide-binding protein G(o) subunit alpha) down-regulates [this protein].
  Evidence (PMID 39580518; Homo sapiens, GSC cell line): Mechanistically, GNAO1 recruited [this protein] and facilitated [this protein]-mediated ubiquitination.

Regulated entity: TRIM21
Identifier: P19474
Protein name: E3 ubiquitin-protein ligase TRIM21